RHEA:70259: AMP(out) + phosphate(in) = AMP(in) + phosphate(out)

Left side:
- AMP [adenosine 5'-monophosphate(2−)] (outside): CHEBI:456215; formula C10H12N5O7P, charge -2; SMILES Nc1ncnc2c1ncn2[C@@H]1O[C@H](COP(=O)([O-])[O-])[C@@H](O)[C@H]1O
- phosphate [hydrogenphosphate] (inside): CHEBI:43474; formula HO4P, charge -2; SMILES O=P([O-])([O-])O
Right side:
- AMP [adenosine 5'-monophosphate(2−)] (inside): CHEBI:456215; formula C10H12N5O7P, charge -2; SMILES Nc1ncnc2c1ncn2[C@@H]1O[C@H](COP(=O)([O-])[O-])[C@@H](O)[C@H]1O
- phosphate [hydrogenphosphate] (outside): CHEBI:43474; formula HO4P, charge -2; SMILES O=P([O-])([O-])O
Reaction SMILES (left to right): NC1=NC=NC2=C1N=CN2[C@@H]1O[C@H](COP(=O)([O-])[O-])[C@@H](O)[C@H]1O.O=P([O-])([O-])O>>NC1=NC=NC2=C1N=CN2[C@@H]1O[C@H](COP(=O)([O-])[O-])[C@@H](O)[C@H]1O.O=P([O-])([O-])O
Status: approved, transport across a membrane, chemically balanced.

Enzymes curated in Swiss-Prot (10 proteins, 7 organisms):
- Homo sapiens (Human): SLC25A24, Mitochondrial adenyl nucleotide antiporter SLC25A24 (Q6NUK1; experimental; PMID:15123600); SLC25A23, Mitochondrial adenyl nucleotide antiporter SLC25A23 (Q9BV35; experimental; PMID:15123600)
- Bos taurus (Bovine): SLC25A24, Mitochondrial adenyl nucleotide antiporter SLC25A24 (A5PJZ1; by similarity)
- Danio rerio (Zebrafish) (Brachydanio rerio): slc25a24, Mitochondrial adenyl nucleotide antiporter SLC25A24 (Q66L49; by similarity)
- Mus musculus (Mouse): Slc25a23, Mitochondrial adenyl nucleotide antiporter SLC25A23 (Q6GQS1; by similarity); Slc25a24, Mitochondrial adenyl nucleotide antiporter SLC25A24 (Q8BMD8; by similarity)
- Oryctolagus cuniculus (Rabbit): SLC25A24, Mitochondrial adenyl nucleotide antiporter SLC25A24 (O18757; by similarity)
- Xenopus laevis (African clawed frog): slc25a24-b, Mitochondrial adenyl nucleotide antiporter SLC25A24-B (Q7T0U6; by similarity); slc25a24-a, Mitochondrial adenyl nucleotide antiporter SLC25A24-A (Q7ZY36; by similarity)
- Xenopus tropicalis (Western clawed frog) (Silurana tropicalis): slc25a24, Mitochondrial adenyl nucleotide antiporter SLC25A24 (Q5XHA0; by similarity)

Literature: PMID:15123600
